Dopaminergic synapse signaling pathway, with the enriched target genes highlighted in red
Effects of propofol and etomidate anesthesia on cardiovascular miRNA expression: the different profiles?. Youxiu Yao, et al. BMC Anesthesiol. 2018;18:149. PMC6199805, Fig. 6

Dopaminergic synapse signaling pathway, with the enriched target genes highlighted in red. The pathway plot was generated by KEGG (Kyoto encyclopedia of genes and genomes, https://www.kegg.jp/pathway/rno04728). Our thanks to Kanehisa Laboratories for permission to use and adapt it
